Curated chemical-gene interactions, Comparative Toxicogenomics Database
Organism: Sus scrofa

Effects on cell and tissue processes:
- [deoxynivalenol affects regulation of metabolic process] which results in decreased abundance of the compound, in Serum (PMID 35307453)

Compound: 4-ethylphenyl sulfate (MeSH C000723816)
